An enzyme

[Reaction]
  (2E,6E)-farnesyl diphosphate + isopentenyl diphosphate = diphosphate + geranylgeranyl diphosphate

[Reactions in KEGG]
  trans,trans-Farnesyl diphosphate + Isopentenyl diphosphate <=> Diphosphate + Geranylgeranyl diphosphate (R02061)

[Substrates]
  (2E,6E)-farnesyl diphosphate; isopentenyl diphosphate

[Products]
  diphosphate; geranylgeranyl diphosphate

[Pathways]
  Terpenoid backbone biosynthesis (map00900)
  Biosynthesis of various other secondary metabolites (map00997)
  Metabolic pathways (map01100)
  Biosynthesis of secondary metabolites (map01110)

This enzyme is geranylgeranyl diphosphate synthase.
EC 2.5.1.29
Class: Transferases > Transferring alkyl or aryl groups, other than methyl groups > Transferring alkyl or aryl groups, other than methyl groups (only sub-subclass identified to date)
Systematic name: (2E,6E)-farnesyl-diphosphate:isopentenyl-diphosphate farnesyltranstransferase
Also called: geranylgeranyl-diphosphate synthase; geranylgeranyl pyrophosphate synthetase; geranylgeranyl-PP synthetase; farnesyltransferase; geranylgeranyl pyrophosphate synthase; farnesyltranstransferase (obsolete)

[Comment]
  Some forms of this enzyme will also use geranyl diphosphate and dimethylallyl diphosphate as donors; it will not use larger prenyl diphosphates as efficient donors.

[Orthologs]
  geranylgeranyl diphosphate synthase, type I (idsA, K13787)
  geranylgeranyl diphosphate synthase, type II (GGPS, K13789): Arabidopsis GGPS6, AT2G18620, GGPS4, GGPS2, AT3G14510, AT3G14530, GGPS3, AT3G20160, AT3G29430, AT3G32040, GGPS1, GGR
  geranylgeranyl diphosphate synthase, type III (GGPS1, K00804): human GGPS1; budding yeast BTS1

[History]
  EC 2.5.1.29 created 1984, modified 2011

[References]
  Sagami H et al. Occurrence and unusual properties of geranylgeranyl pyrophosphate synthetase of pig liver. Biochem Int 3:669-675 (1981)
